Relations of Homo sapiens DCTN4 in Comparative Toxicogenomics Database, through Pathway Commons
Gene-to-gene relations here were derived automatically, often by joining two papers through a shared chemical. They need not mean that one gene acts on the other.

DCTN4 has its expression controlled by FGF2 [PMID 37664457]; PIK3CA [PMID 20453058].
DCTN4 has its state changed by OGA.
DCTN4 is affected by Bisphenol B [PMID 34186270]; CGP 52608 [PMID 28238834]; Delta(9)-tetrahydrocannabinol [PMID 18454173]; Resveratrol [PMID 23557933]; aflatoxin B1 [PMID 30157460]; aristolochic acid A [PMID 33212167]; benzo[a]pyrene [PMID 30157460]; benzo[e]pyrene [PMID 30157460]; bisphenol A [PMID 33376534, 33670352, 34186270, 34947998]; bisphenol F [PMID 34186270]; caffeine [PMID 35688186]; cobalt dichloride [PMID 19320972, 19376846]; copper(II) sulfate [PMID 19549813]; cyclosporin A [PMID 25562108]; decabromodiphenyl ether [PMID 31675489]; doxorubicin [PMID 29803840]; enzyme inhibitor [PMID 23301498]; ivermectin [PMID 32959892]; methapyrilene [PMID 30157460]; methyl methanesulfonate [PMID 23649840]; sodium arsenite [PMID 28595984]; valproic acid [PMID 23179753, 25979313].
DCTN4 is in a complex with RORA.